Klf2 (Kruppel-like transcription factor 2 (lung))
Mus musculus, TRRUST v2

Content: regulatory links found by sentence-based text mining and checked by hand

Activated targets (3):
- Sell (selectin, lymphocyte): PMID 19041738
- Reln (reelin): PMID 21530336
- Thbd (thrombomodulin): PMID 19661484

Repressed targets (1):
- Pparg (peroxisome proliferator activated receptor gamma): PMID 12426306
